BioModels BIOMD0000000802: Hoffman2018- ADCC against cancer

Organism: Homo sapiens
Publication: PMID 28970093
Annotated as: GO:0001788

The paper describes a model of ADCC. Created by COPASI 4.26 (Build 213)
This model is described in the article: A mathematical model of antibody-dependent cellular cytotoxicity (ADCC) F. Hoffman, D. Gavaghan, J. Osborne, I.P. Barrett, T. You, H. Ghadially, R. Sainson, R.W. Wilkinson, H.M. Byrne Journal of Theoretical Biology 436 (2018) 39–50
Abstract: Immunotherapies exploit the immune system to target and kill cancer cells, while sparing healthy tis- sue. Antibody therapies, an important class of immunotherapies, involve the binding to specific antigens on the surface of the tumour cells of antibodies that activate natural killer (NK) cells to kill the tu- mour cells. Preclinical assessment of molecules that may cause antibody-dependent cellular cytotoxicity (ADCC) involves co-culturing cancer cells, NK cells and antibody in vitro for several hours and measuring subsequent levels of tumour cell lysis. Here we develop a mathematical model of such an in vitro ADCC assay, formulated as a system of time-dependent ordinary differential equations and in which NK cells kill cancer cells at a rate which depends on the amount of antibody bound to each cancer cell. Numerical simulations generated using experimentally-based parameter estimates reveal that the system evolves on two timescales: a fast timescale on which antibodies bind to receptors on the surface of the tumour cells, and NK cells form complexes with the cancer cells, and a longer time-scale on which the NK cells kill the cancer cells. We construct approximate model solutions on each timescale, and show that they are in good agreement with numerical simulations of the full system. Our results show how the processes involved in ADCC change as the initial concentration of antibody and NK-cancer cell ratio are varied. We use these results to explain what information about the tumour cell kill rate can be extracted from the cytotoxicity assays.

Compartments: tme (size 1) NCIT:C94498

Species
- A: initial 1; NCIT:C16295. antibody
- R: initial 0; NCIT:C19398. antibody-receptor complex per cancer cell
- S: initial 1; CL:0001064. total cancer cell
- C: initial 0; NCIT:C19398. NK-cancer cell complex

Reactions
1. antibody association: A => (nothing)
   modifiers: R, S
   rate = tme * aa(a1, R, A, S)
2. antibody dissociation: (nothing) => A
   modifiers: R (raises the rate), S (raises the rate)
   rate = tme * ad(a2, y, R, S)
3. complex formation: (nothing) => R
   modifier: A
   rate = tme * rf(a1, y, R, A)
4. complex dissociation: R => (nothing)
   rate = tme * a2 * R
5. cancer cell killing-C: C => (nothing)
   rate = tme * f * C
   GO:0008219
6. NK complex formation: (nothing) => C
   modifier: S
   rate = tme * cf(v1, u, C, S)
7. NK complex degradation: C => (nothing)
   rate = tme * v2 * C
8. cancer cell killing-S: S => (nothing)
   modifier: C (raises the rate)
   rate = tme * ck(f, C)
   GO:0008219

Rules and equations
- f = fk * R / (R + rk)
- e = a1
- y = e^n

Functions
- ad(a2, y, R, S) = a2 * y * R * S
- aa(a1, R, A, S) = a1 * (1 - R) * A * S
- rf(a1, y, R, A) = a1 / y * (1 - R) * A
- ck(f, C) = f * C
- cf(v1, u, C, S) = v1 * (u - C) * (S - C)

Parameters
a1 = 0.001 1; a2 = 1.44 1; v1 = 120 1; u = 20 1; v2 = 14.4 1; fk = 1 1; rk = 0.5 1; n = 0 1